EC 7.2.2.13: Na+/K+-exchanging ATPase (BRENDA) (part 7 of 12)
Reaction: ATP + H2O + Na+[side 1] + K+[side 2] = ADP + phosphate + Na+[side 2] + K+[side 1]

Function (continued):
- physiological function (Na+,K+-ATPase is responsible for establishing Na+ and K+ concentration gradients across the plasma membrane and therefore plays an essential role in, for instance, generating action potentials); Squalus acanthias [Ogawa 2009]
- physiological function (Na/K-ATPase is a plasma membrane protein complex transferring the stored energy of ATP to the active transport of Na+ and K+ ions across the cell membrane. Na/K-ATPase alpha1 isoform modulates signaling mechanisms leading to apoptosis, cell migration, and cell proliferation); Homo sapiens [Garcia 2010]
- physiological function (Na/K-ATPase is a plasma membrane protein complex transferring the stored energy of ATP to the active transport of Na+ and K+ ions across the cell membrane. The generated electrochemical gradient is essential for a number of other cellular functions); Cavia porcellus [Garcia 2010]
- physiological function (alpha2Na+/K+-ATPase is important for skeletal and heart muscle function); Danio rerio [Doganli 2012]
- physiological function (in addition to its role as a sodium pump regulating sperm motility, Na+/K+-ATPase is also involved as a signalling molecule during sperm capacitation); Bos taurus [Thundathil 2012]
- physiological function (inactivation of Na+, K+-ATPase leads to partial membrane depolarization allowing excessive Ca2+ entry inside neurons with resultant toxic events such as excitotoxicity); Rattus norvegicus [Bruening 2009]
- physiological function (main enzyme responsible for Na+ reabsorption through the renal epithelium); Rattus norvegicus, Sus scrofa [Sampaio 2018]
- physiological function (nuclear Na+/K+-ATPase plays an active role in nucleoplasmic Ca2+ homeostasis); Ovis aries [Galva 2012]
- physiological function (subunit ATP1a1 plays an essential role in Rab27a-dependent melanosome transport. The subunit is essential for targeting and activation of Rab27a to melanosomes); Mus musculus [Booth 2014]
- physiological function (the Na+/K+-ATPase-alpha1 isoform is specifically involved in detection of extracellular Na+ concentration); Rattus norvegicus [Berret 2013]
- physiological function (the Na+K+-ATPase vascular functional activity is greater in male than femals rats); Rattus norvegicus [Dias 2014]
- physiological function (the beta subunits of the enzyme play a role in tissues during development and osmoregulation with beta1 subunits involved in the adaptation to hyperosmotic conditions and beta3 subunits to hypoosmotic environments); Solea senegalensis [Armesto 2015]
- physiological function (the catalytic subunit ATPalpha is required for hearing); Drosophila melanogaster [Roy 2013]
- physiological function (the degree of activation of Na+/K+-ATPase at physiological Na+-concentrations differs between oxidative and glycolytic muscles and between subcellular membrane domains with different isoform compositions); Rattus norvegicus [Kristensen 2010]
- physiological function (the enzyme is involved in cellular homeostasis in response to heavy metal exposure); Brachionus koreanus [Kim 2016]
- physiological function (the enzyme maintains intracellular Na+ and K+ homeostasis and clears extracellular K+ after electric organe discharge); Electrophorus electricus [Ching 2015]
- physiological function (the neuronal glycine transporter GlyT2 function is strictly coupled to the sodium electrochemical gradient actively generated by the Na/K-ATPase); Rattus norvegicus [de Juan-Sanz 2013]
- physiological function function of Na+,K+ ATPase Atp1a1 in the elongation of the zebrafish heart tube. Embryos lacking Atp1a1 function exhibit abnormal migration behavior of cardiac precursors, defects in the elongation of the heart tube, and a severe reduction in extracellular matrix/fibronectin deposition around the myocardium. Atp1a1 is expressed in an extraembryonic tissue, the yolk syncytial layer, at earlier stages. Knockdown of Atp1a1 activity specifically in the yolk syncytial layer produces heart tube elongation defects like those found in atp1a1 mutants; Danio rerio [Langenbacher 2012]

Expression:
- anoxia exposure at 21°C does not induce any change in enzyme activity; Trachemys scripta [Stecyk 2017]
- expression of Na+, K+-ATPase alpha-subunit isoforms alpha-1a and alpha-1b in relationship with salinity acclimation. Transfer of freshwater acclimated fish to seawater results in a marked reduction in alpha-1a expression within 24 h and a significant increase in alpha-1b expression with maximum levels attained 7 days after the transfer. Transfer of seawater-acclimated fish to freshwater induces a marked increase in alpha-1a expression within 2 days, while alpha-1b expression decreases significantly after 14 days. Hypophysectomy results in a virtual shutdown of alpha-1a mRNA expression in both freshwater- and seawtaer-acclimated fish, whereas no significant effect is observed in alpha-1b expression. Replacement therapy by ovine prolactin fully restores alpha-1a expression in freshwater-acclimated fish, while cortisol has a modest, but significant, stimulatory effect on alpha-1a expression. The mRNA expression of fxyd-11, a regulatory Na+,K+-ATPase subunit,is transiently enhanced during both freshwater and seawater acclimation; Oreochromis mossambicus [Tipsmark 2011]
- the enzyme mRNA expression levels in the kidney are not significantly affected with increasing environmental salinity; Oreochromis urolepis hornorum x Oreochromis mossambicus, Oreochromis mossambicus x Oreochromis urolepis hornorum, Oreochromis mossambicus, Oreochromis urolepis hornorum [Zhu 2018]
- the influence of increasing alkalinity on enzyme activity is not significant; Luciobarbus capito [Geng 2016]
- down-regulated (after 14 days of anoxia at 5°C, the enzyme activity is reduced by 55%); Trachemys scripta [Stecyk 2017]
- down-regulated (dexamethasone and other glucocorticoids inhibit the Na+,K+-ATPase expression in the lens. Glucocorticoid-antagonist RU486 inhibits the decrease of the expression of Na+, K+-ATPase alpha1 subunit induced by dexamethasone); Rattus norvegicus [Xie 2010]
- down-regulated (the enzyme is down-regulated following renal ischemia and reperfusion); Rattus norvegicus, Sus scrofa [Sampaio 2018]
- down-regulated (the enzyme mRNA level is significantly downregulated in Pb2+-exposed Brachionus koreanus); Brachionus koreanus [Kim 2016]
- down-regulated (there is down-regulation of mRNA expression of all three enzyme nkaalpha isoforms and the overall protein abundance in response to ammonia exposure); Monopterus albus [Chen 2013]
- up-regulated (NKA gene expression is elevated in the salt glands of seawater-acclimated crocodiles compared to freshwater-acclimated animals); Crocodylus porosus [Cramp 2010]
- up-regulated (at an elevated androgen (testosterone, androsterone, dehydroepiandrosterone and dehydroepiandrosterone sulfate) concentration, Na+,K+-ATPase activity starts to increase, reaches its maximum, and then decreases); Rattus norvegicus [Panin 2014]
- up-regulated (high salinity water (60 ppt) leads to activated mRNA expression of transcripts of atp1b1a and atp1b1b, while transcripts atp1b3a and atp1b3b are elevated in response to low salinity (5 ppt)); Solea senegalensis [Armesto 2015]
- up-regulated (increasing salinity concentrations are (from 5 to 11 g/l) associated with an initial increase and then decrease (14 g/l) in gill Na+/K+-ATPase activity. Both plasma ion (Na+, K+, and Cl-) concentration and osmotic pressure increase the enzyme activity significantly); Luciobarbus capito [Geng 2016]
- up-regulated (the Na+/K+-ATPase activity in the gills and kidneys of the fish treated with various salinities increases significantly, peaking at 48 h, then decrease gradually to the control level at 192 h); Takifugu obscurus [Li 2014]
- up-regulated (the enzyme activity increases as salinity increases at temperatures of 10 and 14°C); Oreochromis niloticus [Qiang 2013]
- up-regulated (the enzyme mRNA expression levels in the gill reach their peak level at 24 h after transfer from fresh water to sea water compared to the freshwater group, following decreases in the pretreatment level at 48 h); Oreochromis urolepis hornorum x Oreochromis mossambicus, Oreochromis mossambicus x Oreochromis urolepis hornorum, Oreochromis mossambicus, Oreochromis urolepis hornorum [Zhu 2018]
- up-regulated (the enzyme mRNA level is significantly upregulated in Cd2+-exposed Brachionus koreanus); Brachionus koreanus [Kim 2016]

Localisation:
- basolateral plasma membrane; Rattus norvegicus, Sus scrofa [Sampaio 2018]
- cytoplasmic membrane (the enzyme's alpha3 isoform is predominantly located near the cytoplasmic membrane in normal human colon and lung epithelia); Homo sapiens [Yang 2014]
- endosome (enzyme is involved in endosomal pH regulation); Homo sapiens [Feldmann 2007]
- endosome (uneven distribution of alpha1 and beta1 subunits in early and late endosome suggesting different internalization routes); Rattus norvegicus [Liu 2006]
- Golgi membrane; Rattus norvegicus [Botta 2010]
- membrane; Cavia porcellus, Cyprinus carpio, Mammalia, Homo sapiens, Sus scrofa, Oryctolagus cuniculus, Ovis aries, Canis lupus familiaris, Trematomus bernacchii, Notothenia angustata, Rattus norvegicus, Rhinella marina, Schistosoma mansoni, Lumbricus terrestris, Clarias batrachus, Mus musculus, Felis catus [Post 1965, Shimura 1998, Schuurman 1981, Skou 1988, Guynn 2002, Streck 2002, Horisberger 2004, Skelly 2001, Petrushanko 2006, Gao 2005, Volkov 2006, Kreydiyyeh 2006, Liang 2006, Lee 2005, Peluffo 2004b, Capendeguy 2005, Yuan 2005, Vinciguerra 2005, Rodacker 2006, Kim 2006, Benziane 2008, Mehter 2009, Pedersen 2010, Takada 2009, Ribeiro 2009]
- membrane; further papers [Lima 2009, Maiti 2009, Zhang 2010, Xie 2010, Liu 2009, Potter 2009, Sapia 2010, Piacente 2009, Perez-Gomez 2010, Yang 2009, Kristensen 2010, Petrovic 2013, Liang 2017]
- membrane (components of the sodium pump are membrane intercalated and protrude from the membrane surface); Oryctolagus cuniculus [Deguchi 1977]
- membrane (enzyme is distributed in a polarized manner in a restricted domain of the plasma membrane and polarity depends on interactions between the beta-subunits of Na+/K+-ATPases located on neighboring cells. These beta-subunits have sufficient proximity and affinity to permit a direct interaction, without requiring any additional extracellular molecules to span the distance. The beta-beta interaction is species-specific); Rattus norvegicus [Padilla-Benavides 2010]
- membrane (lateral and basal membrane of secretory cells); Crocodylus porosus [Cramp 2010]
- membrane (light caveolar membranes contain 30-40% of alpha1 subunits and 80-90% of beta1 subunits. Subunits are associated with caveolin oligomers); Rattus norvegicus [Liu 2006]
- microsome; Rattus norvegicus, Bos taurus, Macrobrachium olfersii, Sparus aurata, Macrobrachium amazonicum, Callinectes danae, Sus scrofa, Macrobrachium rosenbergii, Xiphopenaeus kroyeri, Clibanarius vittatus, Cardisoma guanhumi [Ver 1995, Schuurman 1981, Taniguchi 1972, Akera 1971, Furriel 2001, Almansa 2001, Belli 2009, Silva 2008, Benziane 2009, Ochiai 2009, Franca 2013, Leone 2015, Fabri 2019, Antunes 2017, Farias 2017, Lucena 2017]
- nuclear envelope; Ovis aries [Galva 2012]
- nucleus; Ovis aries [Galva 2012]
- nucleus (the enzyme's alpha3 isoform is predominantly located near the nucleus in cancerous human colon and lung epithelia); Homo sapiens [Yang 2014]
- plasma membrane; Cyprinus carpio, Rattus norvegicus, Lithobates catesbeianus, Bos taurus, Sus scrofa, Homo sapiens, Oryctolagus cuniculus, Cavia porcellus, Squalus acanthias [Shimura 1998, Kang 2004, Morrill 2005, Billimoria 2006, Ghosh 2009, Benziane 2009, Ochiai 2009, Feng 2011, Gramigni 2009, Garcia 2010, Nguyen 2009, Ogawa 2009, Panin 2014, Thundathil 2012, Hickey 2012, Gregersen 2016]
- plasmalemma; Rattus norvegicus [Periyasamy 2005]
- sarcolemma; Oryctolagus cuniculus, Rattus norvegicus [William 2005, Juel 2009]
- sarcolemma (patchy presence of subunit isoform alpha1 in the transverse tubules and surface sarcolemma, isoform alpha2 is distributed continously in the tramsverse tubules alone. Isoform alpha3 is expressed prominently in the intercalated discs. Subunit isoform beta1 is located in the transverse tubules and surface sarcolemma, and isoform beta2 is mainly located in the intercalated disc); Cavia porcellus [Harada 2006]
- sarcolemma (patchy presence of subunit isoform alpha1 in the transverse tubules and surface sarcolemma, isoform alpha2 is distributed continuously in the transverse tubules alone. Isoform alpha3 is expressed slightly. Subunit isoform beta1 is located in the transverse tubules and surface sarcolemma, and isoform beta2 is mainly located in the intercalated disc); Rattus norvegicus [Harada 2006]
- sarcolemma (subunit isoform alpha2 abundance is higher in the t-tubules than in the surface sarcolemma. The isoform is functinally coupled to the Na+/Ca2+-exchanger and can regulate Ca2+ handling without changing global concentration of Na+); Rattus norvegicus [Swift 2007]

References:
[Post 1965] Post, R.L.; Sen, A.K.; Rosenthal, A.S. A phosphorylated intermediate in adenosine triphosphate-dependent sodium potassium transport across kidney membranes (1965), J. Biol. Chem., 240, 1437-1445.
[Shimura 1998] Shimura, M.; Tamai, M.; Akaike, N. Characterization of the electrogenic Na+-K+ pump in horizontal cells isolated from the carp retina (1998), Neuroscience, 86, 233-240.
[Ver 1995] Ver, A.; Csermely, P.; Banyasz, T.; Kovacs, T.; Somogyi, J. Alterations in the properties and isoform ratios of brain Na+/K+-ATPase in streptozotocin diabetic rats (1995), Biochim. Biophys. Acta, 1237, 143-150.
[Schuurman 1981] Schuurman, F.; Stekhoven, F.; Bonting, S.L. Transport adenosine triphosphatases: properties and functions (1981), Physiol. Rev., 61, 1-76.
[Taniguchi 1972] Taniguchi, K.; Iida, S. Two apparently different oubain binding sites of (Na+-K+)-ATPase (1972), Biochim. Biophys. Acta, 288, 98-102.
[Skou 1988] Skou, J.C. Overview: the Na,K-pump (1988), Methods Enzymol., 156, 1-25.
[Deguchi 1977] Deguchi, N.; Jorgensen, P.L.; Maunsbach, A.B. Ultrastructure of the sodium pump. Comparison of thin sectioning, negative staining, and freeze-fracture of purified, membrane-bound (Na+,K+)-ATPase (1977), J. Cell Biol., 75, 619-634.
[Akera 1971] Akera, T. Quantitative aspects of the interaction between ouabain and (Na+ + K+)-activated ATPase in vitro (1971), Biochim. Biophys. Acta, 249, 53-62.
[Furriel 2001] Furriel, R.P.; McNamara, J.C.; Leone, F.A. Nitrophenylphosphate as a tool to characterize gill Na(+), K(+)-ATPase activity in hyperregulating Crustacea (2001), Comp. Biochem. Physiol. A, 130, 665-676.
[Guynn 2002] Guynn, S.; Dowd, F.; Petzel, D. Characterization of gill Na/K-ATPase activity and ouabain binding in Antarctic and New Zealand nototheniid fishes (2002), Comp. Biochem. Physiol. A, 131, 363-374.
[Streck 2002] Streck, E.L.; Zugno, A.I.; Tagliari, B.; Sarkis, J.J.; Wajner, M.; Wannmacher, C.M.; Wyse, A.T. On the mechanism of the inhibition of Na(+), K(+)-ATPase activity caused by homocysteine (2002), Int. J. Dev. Neurosci., 20, 77-81.
[Horisberger 2004] Horisberger, J.D.; Kharoubi-Hess, S.; Guennoun, S.; Michielin, O. The Fourth Transmembrane Segment of the Na,K-ATPase a Subunit: A systematic mutagenesis study (2004), J. Biol. Chem., 279, 29542-29550.
[Almansa 2001] Almansa, E.; Sanchez, J.J.; Cozzi, S.; Casariego, M.; Cejas, J.; Diaz, M. Segmental heterogeneity in the biochemical properties of the Na+-K+-ATPase along the intestine of the gilthead seabream (Sparus aurata L.) (2001), J. Comp. Physiol. B, 171, 557-567.
[Skelly 2001] Skelly, P.J.; Dougan, P.M.; Maule, A.; Day, T.A.; Shoemaker, C.B. Cloning and characterization of a muscle isoform of a Na,K-ATPase alpha subunit (SNaK1) from Schistosoma mansoni (2001), Parasitology, 123, 277-284.
[Petrushanko 2006] Petrushanko, I.; Bogdanov, N.; Bulygina, E.; Grenacher, B.; Leinsoo, T.; Boldyrev, A.; Gassmann, M.; Bogdanova, A. Na-K-ATPase in rat cerebellar granule cells is redox sensitive (2006), Am. J. Physiol. Regul. Integr. Comp. Physiol., 290, R916-925.
[Gao 2005] Gao, J.; Wang, W.; Cohen, I.S.; Mathias, R.T. Transmural gradients in Na/K pump activity and [Na+]I in canine ventricle (2005), Biophys. J., 89, 1700-1709.
[Volkov 2006] Volkov, E.M.; Sabirova, A.R.; Nurullin, L.F.; Grishin, S.N.; Zefirov, A.L. Effect of GABAergic and adrenergic agents on activity of Na+/K+ pump and Cl--cotransport in somatic muscle cells of earthworm Lumbricus Terrestris (2006), Bull. Exp. Biol. Med., 141, 633-635.
[Kreydiyyeh 2006] Kreydiyyeh, S.I.; Markossian, S. Tumor necrosis factor alpha down-regulates the Na+-K+ ATPase and the Na+-K+2Cl- cotransporter in the kidney cortex and medulla (2006), Cytokine, 33, 138-144.
[Liang 2006] Liang, M.; Cai, T.; Tian, J.; Qu, W.; Xie, Z.J. Functional characterization of Src-interacting Na/K-ATPase using RNA interference assay (2006), J. Biol. Chem., 281, 19709-19719.
[Kang 2004] Kang, Y.; Notomi, T.; Saito, M.; Zhang, W.; Shigemoto, R. Bidirectional interactions between h-channels and Na+-K+ pumps in mesencephalic trigeminal neurons (2004), J. Neurosci., 24, 3694-3702.
[Lee 2005] Lee, S.Y.; Lee, C.O. Inhibition of Na+-K+ pump and L-type Ca2+ channel by glibenclamide in guinea pig ventricular myocytes (2005), J. Pharmacol. Exp. Ther., 312, 61-68.
[Peluffo 2004b] Peluffo, R.D.; Hara, Y.; Berlin, J.R. Quaternary organic amines inhibit Na,K pump current in a voltage-dependent manner: direct evidence of an extracellular access channel in the Na,K-ATPase (2004), J. Gen. Physiol., 123, 249-263.
[Capendeguy 2005] Capendeguy, O.; Horisberger, J.D. The role of the third extracellular loop of the Na+,K+-ATPase alpha subunit in a luminal gating mechanism (2005), J. Physiol., 565, 207-218.
[William 2005] William, M.; Vien, J.; Hamilton, E.; Garcia, A.; Bundgaard, H.; Clarke Ronald, J.; Rasmussen Helge, H. The nitric oxide donor sodium nitroprusside stimulates the Na+-K+ pump in isolated rabbit cardiac myocytes (2005), J. Physiol., 565, 815-825.
[Periyasamy 2005] Periyasamy, S.M.; Liu, J.; Tanta, F.; Kabak, B.; Wakefield, B.; Malhotra, D.; Kennedy, D.J.; Nadoor, A.; Fedorova, O.V.; Gunning, W.; Xie, Z.; Bagrov, A.Y.; Shapiro, J.I. Salt loading induces redistribution of the plasmalemmal Na/K-ATPase in proximal tubule cells (2005), Kidney Int., 67, 1868-1877.
[Yuan 2005] Yuan, Z.; Cai, T.; Tian, J.; Ivanov, A.V.; Giovannucci, D.R.; Xie, Z. Na/K-ATPase tethers phospholipase C and IP3 receptor into a calcium-regulatory complex (2005), Mol. Biol. Cell, 16, 4034-4045.
[Vinciguerra 2005] Vinciguerra, M.; Mordasini, D.; Vandewalle, A.; Feraille, E. Hormonal and nonhormonal mechanisms of regulation of the NA,K-pump in collecting duct principal cells (2005), Semin. Nephrol., 25, 312-321.
[Morrill 2005] Morrill, G.A.; Erlichman, J.; Gutierrez-Juarez, R.; Kostellow, A.B. The steroid-binding subunit of the Na/K-ATPase as a progesterone receptor on the amphibian oocyte plasma membrane (2005), Steroids, 70, 933-945.
[Liu 2006] Liu, L.; Askari, A. Beta-subunit of cardiac Na+-K+-ATPase dictates the concentration of the functional enzyme in caveolae (2006), Am. J. Physiol. Cell Physiol., 291, C569-C578.
[Feldmann 2007] Feldmann, T.; Glukmann, V.; Medvenev, E.; Shpolansky, U.; Galili, D.; Lichtstein, D.; Rosen, H. Role of endosomal Na+-K+-ATPase and cardiac steroids in the regulation of endocytosis (2007), Am. J. Physiol. Cell Physiol., 293, C885-C896.
[Billimoria 2006] Billimoria, F.R.; Dave, B.N.; Katyare, S.S. Neonatal hypothyroidism alters the kinetic properties of Na+, K+-ATPase in synaptic plasma membranes from rat brain (2006), Brain Res. Bull., 70, 55-61.
[Swift 2007] Swift, F.; Tovsrud, N.; Enger, U.H.; Sjaastad, I.; Sejersted, O.M. The Na+/K+-ATPase alpha2-isoform regulates cardiac contractility in rat cardiomyocytes (2007), Cardiovasc. Res., 75, 109-117.
[Rodacker 2006] Rodacker, V.; Toustrup-Jensen, M.; Vilsen, B. Mutations Phe785Leu and Thr618Met in Na+,K+-ATPase, associated with familial rapid-onset dystonia parkinsonism, interfere with Na+ interaction by distinct mechanisms (2006), J. Biol. Chem., 281, 18539-18548.
[Harada 2006] Harada, K.; Lin, H.; Endo, Y.; Fujishiro, N.; Sakamoto, Y.; Inoue, M. Subunit composition and role of Na+,K+-ATPases in ventricular myocytes (2006), J. Physiol. Sci., 56, 113-121.
[Kim 2006] Kim, C.R.; Sadowska, G.B.; Petersson, K.H.; Merino, M.; Sysyn, G.D.; Padbury, J.F.; Stonestreet, B.S. Effects of postnatal steroids on Na+/K+-ATPase activity and alpha1- and beta1-subunit protein expression in the cerebral cortex and renal cortex of newborn lambs (2006), Reprod. Fertil. Dev., 18, 413-423.
[Benziane 2008] Benziane, B.; Chibalin, A.V. Frontiers: skeletal muscle sodium pump regulation: a translocation paradigm (2008), Am. J. Physiol. Endocrinol. Metab., 295, E553-E558.
[Juel 2009] Juel, C. Na+-K+-ATPase in rat skeletal muscle: muscle fiber-specific differences in exercise-induced changes in ion affinity and maximal activity (2009), Am. J. Physiol. Regul. Integr. Comp. Physiol., 296, R125-R132.
[Belli 2009] Belli, N.M.; Faleiros, R.O.; Firmino, K.C.; Masui, D.C.; Leone, F.A.; McNamara, J.C.; Furriel, R.P. Na,K-ATPase activity and epithelial interfaces in gills of the freshwater shrimp Macrobrachium amazonicum (Decapoda, Palaemonidae) (2009), Comp. Biochem. Physiol. A, 152, 431-439.
[Silva 2008] Silva, E.C.; Masui, D.C.; Furriel, R.P.; Mantelatto, F.L.; McNamara, J.C.; Barrabin, H.; Leone, F.A.; Scofano, H.M.; Fontes, C.F. Regulation by the exogenous polyamine spermidine of Na,K-ATPase activity from the gills of the euryhaline swimming crab Callinectes danae (Brachyura, Portunidae) (2008), Comp. Biochem. Physiol. B, 149, 622-629.
[Ghosh 2009] Ghosh, B.; Chakraborti, T.; Kar, P.; Dey, K.; Chakraborti, S. Solubilization, purification, and reconstitution of alpha 2 beta 1 isozyme of Na+/K+ -ATPase from caveolae of pulmonary smooth muscle plasma membrane: comparative studies with DHPC, C12E8, and Triton X-100 (2009), Mol. Cell. Biochem., 323, 169-184.
[Mehter 2009] Mehter, N.S.; Sadowska, G.B.; Malaeb, S.N.; Stonestreet, B.S. Na+, K+-ATPase activity and subunit isoform protein abundance: effects of antenatal glucocorticoids in the frontal cerebral cortex and renal cortex of ovine fetuses (2009), Reprod. Sci., 16, 294-307.
[Pedersen 2010] Pedersen, B.P.; Morth, J.P.; Nissen, P. Structure determination using poorly diffracting membrane-protein crystals: the H+-ATPase and Na+,K+-ATPase case history (2010), Acta Crystallogr. Sect. D, 66, 309-313.
[Benziane 2009] Benziane, B.; Bjoernholm, M.; Lantier, L.; Viollet, B.; Zierath, J.R.; Chibalin, A.V. AMP-activated protein kinase activator A-769662 is an inhibitor of the Na+-K+-ATPase (2009), Am. J. Physiol. Cell Physiol., 297, C1554-C1566.
[Ochiai 2009] Ochiai, H.; Takeda, K.; Soeda, S.; Tahara, Y.; Takenaka, H.; Abe, K.; Hayashi, Y.; Noguchi, S.; Inoue, M.; Schwarz, S.; Schwarz, W.; Kawamura, M. Epigallocatechin-3-gallate is an inhibitor of Na+, K+-ATPase by favoring the E1 conformation (2009), Biochem. Pharmacol., 78, 1069-1074.
[Takada 2009] Takada, Y.; Matsuo, K.; Ogura, H.; Bai, L.; Toki, A.; Wang, L.; Ando, M.; Kataoka, T. Odoroside A and ouabain inhibit Na+/K+-ATPase and prevent NF-kappaB-inducible protein expression by blocking Na+-dependent amino acid transport (2009), Biochem. Pharmacol., 78, 1157-1166.
[Ribeiro 2009] Ribeiro, C.A.; Leipnitz, G.; Amaral, A.U.; de Bortoli, G.; Seminotti, B.; Wajner, M. Creatine administration prevents Na+,K+-ATPase inhibition induced by intracerebroventricular administration of isovaleric acid in cerebral cortex of young rats (2009), Brain Res., 1262, 81-88.
[Lima 2009] Lima, F.D.; Oliveira, M.S.; Furian, A.F.; Souza, M.A.; Rambo, L.M.; Ribeiro, L.R.; Silva, L.F.; Retamoso, L.T.; Hoffmann, M.S.; Magni, D.V.; Pereira, L.; Fighera, M.R.; Mello, C.F.; Royes, L.F. Adaptation to oxidative challenge induced by chronic physical exercise prevents Na+,K+-ATPase activity inhibition after traumatic brain injury (2009), Brain Res., 1279, 147-155.
[Maiti 2009] Maiti, A.K.; Paul, G.; Maity, B.; Mazumdar, D.; Saha, N.C. Chromium III exposure inhibits brain Na+K+ATPase activity of Clarias batrachus L. involving lipid peroxidation and deficient mitochondrial electron transport chain activity (2009), Bull. Environ. Contam. Toxicol., 83, 479-483.
[Feng 2011] Feng, S.; Chen, W.; Cao, D.; Bian, J.; Gong, F.Y.; Cheng, W.; Cheng, S.; Xu, Q.; Hua, Z.C.; Yin, W. Involvement of Na+, K+-ATPase and its inhibitors in HuR-mediated cytokine mRNA stabilization in lung epithelial cells (2011), Cell. Mol. Life Sci., 68, 109-124.
[Gramigni 2009] Gramigni, E.; Tadini-Buoninsegni, F.; Bartolommei, G.; Santini, G.; Chelazzi, G.; Moncelli, M.R. Inhibitory effect of Pb2+ on the transport cycle of the Na+,K+-ATPase (2009), Chem. Res. Toxicol., 22, 1699-1704.
[Zhang 2010] Zhang, Y.R.; Yuan, Z.Y. Dopamine-mediated inhibition of renal Na+/K+-ATPase in HK-2 cells is reduced by ouabain (2010), Clin. Exp. Pharmacol. Physiol., 37, 613-618.
[Xie 2010] Xie, G.L.; Yan, H.; Lu, Z.F. Inhibition of glucocorticoid-induced changes of Na+, K+-ATPase in rat lens by a glucocorticoid receptor antagonist RU486 (2010), Exp. Eye Res., 91, 544-549.
[Liu 2009] Liu, Y.; Yang, J.; Ren, H.; He, D.; Pascua, A.; Armando, M.I.; Yang, C.; Zhou, L.; Felder, R.A.; Jose, P.A.; Zeng, C. Inhibitory effect of ETB receptor on Na+-K+ ATPase activity by extracellular Ca(2+) entry and Ca(2+) release from the endoplasmic reticulum in renal proximal tubule cells (2009), Hypertens. Res., 32, 846-852.
[Potter 2009] Potter, T.; Hauck, C.; Pocas, E.S.; Diedrichs, H.; Adam, C.; Reuter, H.; Wittwer, T.; Wahlers, T.; da Silva, A.J.; Costa, P.R.; Noel, F.; Mueller-Ehmsen, J. Inhibition of the alpha1beta1 isoform of the Na, K-ATPase by 8-methoxycoumestrol without positive inotropic effect in human myocardium - novel aspects of cardiac glycoside pharmacology (2009), J. Cardiovasc. Pharmacol., 54, 10-15.
[Sapia 2010] Sapia, L.; Palomeque, J.; Mattiazzi, A.; Petroff, M.V. Na+/K+-ATPase inhibition by ouabain induces CaMKII-dependent apoptosis in adult rat cardiac myocytes (2010), J. Mol. Cell. Cardiol., 49, 459-468.
[Piacente 2009] Piacente, S.; Masullo, M.; De Neve, N.; Dewelle, J.; Hamed, A.; Kiss, R.; Mijatovic, T. Cardenolides from Pergularia tomentosa display cytotoxic activity resulting from their potent inhibition of Na+/K+-ATPase (2009), J. Nat. Prod., 72, 1087-1091.
[Perez-Gomez 2010] Perez-Gomez, A.; Novelli, A.; Fernandez-Sanchez, M.T. Na+/K+-ATPase inhibitor palytoxin enhances vulnerability of cultured cerebellar neurons to domoic acid via sodium-dependent mechanisms (2010), J. Neurochem., 114, 28-38.
[Yang 2009] Yang, P.; Menter, D.G.; Cartwright, C.; Chan, D.; Dixon, S.; Suraokar, M.; Mendoza, G.; Llansa, N.; Newman, R.A. Oleandrin-mediated inhibition of human tumor cell proliferation: importance of Na,K-ATPase alpha subunits as drug targets (2009), Mol. Cancer Ther., 8, 2319-2328.
[Bruening 2009] Bruening, C.A.; Prigol, M.; Barancelli, D.A.; Nogueira, C.W.; Zeni, G. Disubstituted diaryl diselenides inhibit delta-ALA-D and Na+, K+-ATPase activities in rat brain homogenates in vitro (2009), Mol. Cell. Biochem., 332, 17-24.
[Garcia 2010] Garcia, D.G.; Amorim, L.M.; de Castro Faria, M.V.; Freire, A.S.; Santelli, R.E.; Da Fonseca, C.O.; Quirico-Santos, T.; Burth, P. The anticancer drug perillyl alcohol is a Na/K-ATPase inhibitor (2010), Mol. Cell. Biochem., 345, 29-34.
[Nguyen 2009] Nguyen, K.T.; Shin, J.W.; Rae, C.; Nanitsos, E.K.; Acosta, G.B.; Pow, D.V.; Buljan, V.; Bennett, M.R.; Else, P.L.; Balcar, V.J. Rottlerin inhibits (Na+, K+)-ATPase activity in brain tissue and alters D-aspartate dependent redistribution of glutamate transporter GLAST in cultured astrocytes (2009), Neurochem. Res., 34, 1767-1774.
[Botta 2010] Botta, P.; de Souza, F.M.; Sangrey, T.; De Schutter, E.; Valenzuela, C.F. Alcohol excites cerebellar Golgi cells by inhibiting the Na+/K+ ATPase (2010), Neuropsychopharmacology, 35, 1984-1996.
[Ogawa 2009] Ogawa, H.; Shinoda, T.; Cornelius, F.; Toyoshima, C. Crystal structure of the sodium-potassium pump (Na+,K+-ATPase) with bound potassium and ouabain (2009), Proc. Natl. Acad. Sci. USA, 106, 13742-13747.
[Tipsmark 2011] Tipsmark, C.K.; Breves, J.P.; Seale, A.P.; Lerner, D.T.; Hirano, T.; Grau, E.G. Switching of Na+, K+-ATPase isoforms by salinity and prolactin in the gill of a cichlid fish (2011), J. Endocrinol., 209, 237-244.
[Cramp 2010] Cramp, R.L.; Hudson, N.J.; Franklin, C.E. Activity, abundance, distribution and expression of Na+/K+-ATPase in the salt glands of Crocodylus porosus following chronic saltwater acclimation (2010), J. Exp. Biol., 213, 1301-1308.
[Kristensen 2010] Kristensen, M.; Juel, C. Na+,K+-ATPase Na+ affinity in rat skeletal muscle fiber types (2010), J. Membr. Biol., 234, 35-45.
[Padilla-Benavides 2010] Padilla-Benavides, T.; Roldan, M.L.; Larre, I.; Flores-Benitez, D.; Villegas-Sepulveda, N.; Contreras, R.G.; Cereijido, M.; Shoshani, L. The polarized distribution of Na+,K+-ATPase: role of the interaction between {beta} subunits (2010), Mol. Biol. Cell, 21, 2217-2225.
[Li 2014] Li, J.; Wang, J.; Yang, L.; Chen, Y.; Yang, Z. Changes in plasma osmolality and Na+/K+ ATPase activity of juvenile obscure puffer Takifugu obscurus following salinity challenge (2014), Biochem. Syst. Ecol., 56, 111-117.
[Panin 2014] Panin, L.; Mokrushnikov, P. The action of androgens on Na+,K+-ATPase activity of erythrocyte membranes (2014), Biophysics, 59, 98-104.
[Armesto 2015] Armesto, P.; Infante, C.; Cousin, X.; Ponce, M.; Manchado, M. Molecular and functional characterization of seven Na+/K+-ATPase beta subunit paralogs in Senegalese sole (Solea senegalensis Kaup, 1858) (2015), Comp. Biochem. Physiol. B, 182, 14-26.
[Langenbacher 2012] Langenbacher, A.; Huang, J.; Chen, Y.; Chen, J. Sodium pump activity in the yolk syncytial layer regulates zebrafish heart tube morphogenesis (2012), Dev. Biol., 362, 263-270.
[Galva 2012] Galva, C.; Artigas, P.; Gatto, C. Nuclear Na+/K+-ATPase plays an active role in nucleoplasmic Ca2+ homeostasis (2012), J. Cell Sci., 125, 6137-6147.
[Doganli 2012] Doganli, C.; Kjaer-Sorensen, K.; Knoeckel, C.; Beck, H.C.; Nyengaard, J.R.; Honore, B.; Nissen, P.; Ribera, A.; Oxvig, C.; Lykke-Hartmann, K. The alpha2Na+/K+-ATPase is critical for skeletal and heart muscle function in zebrafish (2012), J. Cell Sci., 125, 6166-6175.
[Petrovic 2013] Petrovic, V.; Colovic, M.; Krstic, D.; Vujacic, A.; Petrovic, S.; Joksic, G.; Bugarcic, A.; Vasic, V. In vitro effects of some gold complexes on Na+/K+ ATPase activity and cell proliferation (2013), J. Inorg. Biochem., 124, 35-41.
[Franca 2013] Franca, J.L.; Pinto, M.R.; Lucena, M.N.; Garcon, D.P.; Valenti, W.C.; McNamara, J.C.; Leone, F.A. Subcellular localization and kinetic characterization of a gill (Na+, K+)-ATPase from the giant freshwater prawn Macrobrachium rosenbergii (2013), J. Membr. Biol., 246, 529-543.
[Leone 2015] Leone, F.A.; Lucena, M.N.; Rezende, L.A.; Garcon, D.P.; Pinto, M.R.; Mantelatto, F.L.; McNamara, J.C. A kinetic characterization of (Na+, K+)-ATPase activity in the gills of the pelagic seabob shrimp Xiphopenaeus kroyeri (Decapoda, Penaeidae) (2015), J. Membr. Biol., 248, 257-272.
[de Juan-Sanz 2013] de Juan-Sanz, J.; Nunez, E.; Villarejo-Lopez, L.; Perez-Hernandez, D.; Rodriguez-Fraticelli, A.E.; Lopez-Corcuera, B.; Vazquez, J.; Aragon, C. Na+/K+-ATPase is a new interacting partner for the neuronal glycine transporter GlyT2 that downregulates its expression in vitro and in vivo (2013), J. Neurosci., 33, 14269-14281.
[Berret 2013] Berret, E.; Nehme, B.; Henry, M.; Toth, K.; Drolet, G.; Mouginot, D. Regulation of central Na+ detection requires the cooperative action of the NaX channel and alpha1 isoform of Na+/K+-ATPase in the Na+-sensor neuronal population (2013), J. Neurosci., 33, 3067-3078.
[Qiang 2013] Qiang, J.; Wang, H.; Kpundeh, M.; He, J.; Xu, P. Effect of water temperature, salinity, and their interaction on growth, plasma osmolality, and gill Na+, K+-ATPase activity in juvenile GIFT tilapia Oreochromis niloticus (L.) (2013), J. Therm. Biol., 38, 331-338.
[Yang 2014] Yang, P.; Cartwright, C.; Efuet, E.; Hamilton, S.R.; Wistuba, I.I.; Menter, D.; Addington, C.; Shureiqi, I.; Newman, R.A. Cellular location and expression of Na+, K+ -ATPase alpha subunits affect the anti-proliferative activity of oleandrin (2014), Mol. Carcinog., 53, 253-263.
[Ching 2015] Ching, B.; Woo, J.M.; Hiong, K.C.; Boo, M.V.; Choo, C.Y.; Wong, W.P.; Chew, S.F.; Ip, Y.K. Na+/K+-ATPase alpha-subunit (Nkaalpha) isoforms and their mRNA expression levels, overall Nkaalpha protein abundance, and kinetic properties of Nka in the skeletal muscle and three electric organs of the electric eel, Electrophorus electricus (2015), PLoS ONE, 10, e0118352.
[Chen 2013] Chen, X.L.; Wee, N.L.; Hiong, K.C.; Ong, J.L.; Chng, Y.R.; Ching, B.; Wong, W.P.; Chew, S.F.; Ip, Y.K. Properties and expression of Na+/K+-ATPase alpha-subunit isoforms in the brain of the swamp eel, Monopterus albus, which has unusually high brain ammonia tolerance (2013), PLoS ONE, 8, e84298.
[Booth 2014] Booth, A.E.; Tarafder, A.K.; Hume, A.N.; Recchi, C.; Seabra, M.C. A role for Na+,K+-ATPase alpha1 in regulating Rab27a localisation on melanosomes (2014), PLoS ONE, 9, e102851.
[Dias 2014] Dias, F.M.; Ribeiro, R.F.; Fernandes, A.A.; Fiorim, J.; Travaglia, T.C.; Vassallo, D.V.; Stefanon, I. Na+K+-ATPase activity and K+ channels differently contribute to vascular relaxation in male and female rats (2014), PLoS ONE, 9, e106345.
[Roy 2013] Roy, M.; Sivan-Loukianova, E.; Eberl, D.F. Cell-type-specific roles of Na+/K+ ATPase subunits in Drosophila auditory mechanosensation (2013), Proc. Natl. Acad. Sci. USA, 110, 181-186.
[Thundathil 2012] Thundathil, J.C.; Rajamanickam, G.D.; Kastelic, J.P.; Newton, L.D. The effects of increased testicular temperature on testis-specific isoform of Na+/K+ -ATPase in sperm and its role in spermatogenesis and sperm function (2012), Reprod. Domest. Anim., 47 Suppl 4, 170-177.
[Hickey 2012] Hickey, K.D.; Buhr, M.M. Characterization of Na+K+-ATPase in bovine sperm (2012), Theriogenology, 77, 1369-1380.
[Gregersen 2016] Gregersen, J.; Mattle, D.; Fedosova, N.; Nissen, P.; Reinhard, L. Isolation, crystallization and crystal structure determination of bovine kidney Na+,K+-ATPase (2016), Acta Crystallogr. Sect. F, 72, 282-287 .
[Sampaio 2018] Sampaio, L.S.; Iannotti, F.A.; Veneziani, L.; Borelli-Torres, R.T.; De Maio, F.; Piscitelli, F.; Reis, R.A.M.; Di Marzo, V.; Einicker-Lamas, M. Experimental ischemia/reperfusion model impairs endocannabinoid signaling and Na+/K+ ATPase expression and activity in kidney proximal tubule cells (2018), Biochem. Pharmacol., 154, 482-491 .
[Geng 2016] Geng, L.; Tong, G.; Jiang, H.; Xu, W. Effect of salinity and alkalinity on Luciobarbus capito gill Na+/K+-ATPase enzyme activity, plasma ion concentration, and osmotic pressure (2016), BioMed Res. Int., 2016, 4605839 .
[Liang 2017] Liang, G.; Chung, T.; Guo, J.; Zhang, R.; Xü, W.; Tzen, J.; Jiang, R. Novel cinobufagin oxime ether derivatives as potential Na+/K+-ATPase inhibitors Synthesis, biological screening and molecular docking (2017), Chem. Res. Chin. Univ., 33, 378-383 .
[Stecyk 2017] Stecyk, J.A.; Farrell, A.P.; Vornanen, M. Na+/K+-ATPase activity in the anoxic turtle (Trachemys scripta) brain at different acclimation temperature (2017), Comp. Biochem. Physiol. A, 206, 11-16 .
[Zhu 2018] Zhu, H.; Liu, Z.; Gao, F.; Lu, M.; Liu, Y.; Su, H.; Ma, D.; Ke, X.; Wang, M.; Cao, J.; Yi, M. Characterization and expression of Na+/K+-ATPase in gills and kidneys of the teleost fish Oreochromis mossambicus, Oreochromis urolepis hornorum and their hybrids in response to salinity challenge (2018), Comp. Biochem. Physiol. A, 224, 1-10 .
[Fabri 2019] Fabri, L.M.; Lucena, M.N.; Garcon, D.P.; Moraes, C.M.; McNamara, J.C.; Leone, F.A. Kinetic characterization of the gill (Na+, K+)-ATPase in a hololimnetic population of the diadromous Amazon River shrimp Macrobrachium amazonicum (Decapoda, Palaemonidae) (2019), Comp. Biochem. Physiol. B, 227, 64-74 .
[Antunes 2017] Antunes, C.D.; Lucena, M.N.; Garcon, D.P.; Leone, F.A.; McNamara, J.C. Low salinity-induced alterations in epithelial ultrastructure, Na+/K+-ATPase immunolocalization and enzyme kinetic characteristics in the gills of the thinstripe hermit crab, Clibanarius vittatus (Anomura, Diogenidae) (2017), J. Exp. Zool. A, 327, 380-397 .
[Farias 2017] Farias, D.L.; Lucena, M.N.; Garcon, D.P.; Mantelatto, F.L.; McNamara, J.C.; Leone, F.A. A kinetic characterization of the gill (Na+, K+)-ATPase from the semi-terrestrial mangrove crab Cardisoma guanhumi Latreille, 1825 (Decapoda, Brachyura) (2017), J. Membr. Biol., 250, 517-534 .
[Lucena 2017] Lucena, M.N.; Garcon, D.P.; Fontes, C.F.; McNamara, J.C.; Leone, F.A. Polyamines regulate phosphorylation-dephosphorylation kinetics in a crustacean gill (Na+, K+)-ATPase (2017), Mol. Cell. Biochem., 429, 187-198 .
[Kim 2016] Kim, H.; Lim, B.; Kim, B.; Lee, Y. Effects of heavy metals on transcription and enzyme activity of Na+/K+-ATPase in the monogonont rotifer, Brachionus koreanus (2016), Toxicol. Environ. Health Sci., 8, 128-134 .